Laminin binding to alpha-dystroglycan activates Rac1 signaling via Src-Grb2-Sos1 (Human)
GO-CAM causal activity model. Organism: Homo sapiens.
Gene products: DAG1, GRB2, LAMA1, LARGE1, RAC1, SNTA1, SOS1, SRC

Activities:
1. glucuronosyltransferase activity, enabled by LARGE1 [direct assay: PMID 22223806]
   input: DAG1 [PMID 21987822]
   occurs in: Golgi apparatus [PMID 15661757]
   part of: protein O-linked glycosylation via mannose (part of positive regulation of Rac protein signal transduction) [PMID 22223806]
   directly positively regulates (+) step 3 (DAG1 laminin receptor activity) [direct assay: PMID 22223806]
2. receptor ligand activity, enabled by LAMA1 [sequence similarity: GO_REF:0000024]
   input: DAG1 [GO_REF:0000024]
   part of: positive regulation of Rac protein signal transduction [GO_REF:0000024]
   directly positively regulates (+) step 3 (DAG1 laminin receptor activity) [sequence similarity: GO_REF:0000024]
3. laminin receptor activity, enabled by DAG1 [sequence similarity: GO_REF:0000024]
   part of: positive regulation of Rac protein signal transduction [GO_REF:0000024]
   indirectly positively regulates (+) step 4 (SRC protein tyrosine kinase activity) [sequence similarity: GO_REF:0000024]
4. protein tyrosine kinase activity, enabled by SRC [direct assay: PMID 19307596]
   input: SNTA1 [GO_REF:0000024]
   part of: positive regulation of Rac protein signal transduction [GO_REF:0000024]
   directly positively regulates (+) step 5 (SNTA1 molecular adaptor activity) [curator inference: PMID 16475793]
5. molecular adaptor activity, enabled by SNTA1 [curator inference: PMID 23263165]
   input: GRB2 [GO_REF:0000024]; DAG1 [GO_REF:0000024]
   part of: positive regulation of Rac protein signal transduction [PMID 16475793]
   directly positively regulates (+) step 6 (GRB2 guanyl-nucleotide exchange factor adaptor activity) [curator inference: PMID 16475793]
6. guanyl-nucleotide exchange factor adaptor activity, enabled by GRB2 [direct assay: PMID 8386805]
   input: SNTA1 [GO_REF:0000024]; SOS1 [PMID 8493579]
   part of: positive regulation of Rac protein signal transduction [PMID 16475793]
   directly positively regulates (+) step 7 (SOS1 guanyl-nucleotide exchange factor activity) [curator inference: PMID 16475793]
7. guanyl-nucleotide exchange factor activity, enabled by SOS1 [direct assay: PMID 8479536]
   part of: positive regulation of Rac protein signal transduction [PMID 16475793]
   directly positively regulates (+) step 8 (RAC1 GTPase activity) [curator inference: PMID 16475793]
8. GTPase activity, enabled by RAC1 [direct assay: PMID 19787194]
   part of: Rac protein signal transduction [PMID 12885773]